Possible Mus musculus genes, matched automatically to the figure's text: Dh, oh, st, te

Caption: The pyranonigrin biosynthesis. a Proposed biosynthetic pathway of pyranonigrin E1, in which production was activated through the overexpression of pynR. b The chemical structures of the other pyranonigrins
Paper: Genomics-directed activation of cryptic natural product pathways deciphers codes for biosynthesis and molecular function. Yuta Tsunematsu. J Nat Med. 2021;75(2):261-274. PMC7902601, F7
Pathway figure: Pyranonigrin biosynthesis
